MNXR186545: reaction in the MetaNetX namespace

Reaction: 4-hydroxybenzyl alcohol (MNXM107505) + 2 Reduced-Azurins (MNXM734755) = 2 Oxidized-Azurins (MNXM731171) + 4-methylphenol (MNXM828) + H2O (WATER)
Not balanced or not checked.
Compounds:
- 4-hydroxybenzyl alcohol (MNXM107505; chebi:67410), C7H8O2, charge 0, SMILES OCC1=CC=C(O)C=C1
- Reduced-Azurins (MNXM734755; seedM:cpd28065)
- Oxidized-Azurins (MNXM731171; seedM:cpd27741)
- 4-methylphenol (MNXM828; chebi:17847), C7H8O, charge 0, SMILES CC1=CC=C(O)C=C1
- H2O (WATER; mnx:WATER), H2O, charge 0, SMILES [H]O[H]

The same reaction in each source database:
- ModelSEED rxn45856: H2O + p-Cresol + 2 Oxidized-Azurins = 2 H+ + 4-Hydroxy-benzylalcohol + 2 Reduced-Azurins
